Left side:
- a 1-O-(1Z-alkenyl)-sn-glycero-3-phosphoethanolamine [1-(Z)-alk-1-enyl-sn-glycero-3-phosphoethanolamine zwitterion]: CHEBI:77288; formula C7H15NO6PR, charge 0; SMILES */C=C\OC[C@@H](O)COP(=O)([O-])OCC[NH3+]
- (9Z)-octadecenoyl-CoA [oleoyl-CoA(4−)]: CHEBI:57387; formula C39H64N7O17P3S, charge -4; SMILES CCCCCCCC/C=C\CCCCCCCC(=O)SCCNC(=O)CCNC(=O)[C@H](O)C(C)(C)COP(=O)([O-])OP(=O)([O-])OC[C@H]1O[C@@H](n2cnc3c(N)ncnc32)[C@H](O)[C@@H]1OP(=O)([O-])[O-]
Right side:
- 1-O-(1Z)-alkenyl-2-(9Z)-octadecenoyl-sn-glycero-3-phosphoethanolamine [1-(Z)-alk-1-enyl-2-oleoyl-sn-glycero-3-phosphoethanolamine zwitterion]: CHEBI:77291; formula C25H47NO7PR, charge 0; SMILES */C=C\OC[C@H](COP(=O)([O-])OCC[NH3+])OC(=O)CCCCCCC/C=C\CCCCCCCC
- CoA [coenzyme A(4−)]: CHEBI:57287; formula C21H32N7O16P3S, charge -4; SMILES CC(C)(COP(=O)([O-])OP(=O)([O-])OC[C@H]1O[C@@H](n2cnc3c(N)ncnc32)[C@H](O)[C@@H]1OP(=O)([O-])[O-])[C@@H](O)C(=O)NCCC(=O)NCCS
Reaction SMILES (left to right): */C=C\OC[C@@H](O)COP(=O)([O-])OCC[NH3+].CCCCCCCC/C=C\CCCCCCCC(=O)SCCNC(=O)CCNC(=O)[C@H](O)C(C)(C)COP(=O)([O-])OP(=O)([O-])OC[C@H]1O[C@@H](N2C=NC3=C2N=CN=C3N)[C@H](O)[C@@H]1OP(=O)([O-])[O-]>>*/C=C\OC[C@H](COP(=O)([O-])OCC[NH3+])OC(=O)CCCCCCC/C=C\CCCCCCCC.CC(C)(COP(=O)([O-])OP(=O)([O-])OC[C@H]1O[C@@H](N2C=NC3=C2N=CN=C3N)[C@H](O)[C@@H]1OP(=O)([O-])[O-])[C@@H](O)C(=O)NCCC(=O)NCCS
Status: approved, chemically balanced.

Enzymes curated in Swiss-Prot (8 proteins, 4 organisms):
- Homo sapiens (Human): LPCAT4, Lysophospholipid acyltransferase LPCAT4 (Q643R3; physiological direction left-to-right; experimental; PMID:18458083); MBOAT1, Membrane-bound glycerophospholipid O-acyltransferase 1 (Q6ZNC8; physiological direction left-to-right; by similarity); MBOAT2, Membrane-bound glycerophospholipid O-acyltransferase 2 (Q6ZWT7; physiological direction left-to-right; by similarity)
- Mus musculus (Mouse): Lpcat4, Lysophospholipid acyltransferase LPCAT4 (Q6NVG1; physiological direction left-to-right; by similarity); Mboat1, Membrane-bound glycerophospholipid O-acyltransferase 1 (Q8BH98; physiological direction left-to-right; experimental; PMID:18287005); Mboat2, Membrane-bound glycerophospholipid O-acyltransferase 2 (Q8R3I2; physiological direction left-to-right; experimental; PMID:18287005)
- Gallus gallus (Chicken): mboat2, Membrane-bound glycerophospholipid O-acyltransferase 2 (Q5ZKL6; physiological direction left-to-right; by similarity)
- Rattus norvegicus (Rat): Mboat2, Membrane-bound glycerophospholipid O-acyltransferase 2 (Q3T1J2; physiological direction left-to-right; by similarity)

Literature: PMID:18287005, PMID:18458083

These participants make up RHEA:37631: a 1-O-(1Z-alkenyl)-sn-glycero-3-phosphoethanolamine + (9Z)-octadecenoyl-CoA = 1-O-(1Z)-alkenyl-2-(9Z)-octadecenoyl-sn-glycero-3-phosphoethanolamine + CoA
Gene Ontology function: GO:0047166 1-alkenylglycerophosphoethanolamine O-acyltransferase activity
Specific form of: a 1-O-(1Z-alkenyl)-sn-glycero-3-phosphoethanolamine + an acyl-CoA = a 1-O-(1Z-alkenyl)-2-acyl-sn-glycero-3-phosphoethanolamine + CoA (RHEA:16245)
